L-cysteine biosynthesis in Arabidopsis thaliana (Mouse-ear cress)

Class: Amino-acid biosynthesis

Sub-pathway: L-cysteine from L-serine
Step 1 of 2: Serine acetyltransferase 1, chloroplastic, gene SAT1 (At1g55920), UniProt Q42588, EC 2.3.1.30
  L-serine + acetyl-CoA => O-acetyl-L-serine + CoA [RHEA:24560] PMID:7851429, PMID:9830017
  Location: Plastid, chloroplast. Cytoplasm
Step 1 of 2: Serine acetyltransferase 2, gene SAT2 (At2g17640), UniProt Q8S895, EC 2.3.1.30
  L-serine + acetyl-CoA => O-acetyl-L-serine + CoA [RHEA:24560] PMID:15579666
  Location: Cytoplasm
  Evidence for the pathway: experimental (PMID:15579666)
Step 1 of 2: Serine acetyltransferase 3, mitochondrial, gene SAT3 (At3g13110), UniProt Q39218, EC 2.3.1.30
  L-serine + acetyl-CoA = O-acetyl-L-serine + CoA [RHEA:24560]
  Location: Mitochondrion
Step 1 of 2: Serine acetyltransferase 4, gene SAT4 (At4g35640), UniProt Q8W2B8, EC 2.3.1.30
  L-serine + acetyl-CoA = O-acetyl-L-serine + CoA [RHEA:24560] PMID:15579666
  Regulation: Feedback inhibitions by L-Ser and acetyl-CoA.
  Location: Cytoplasm
  Evidence for the pathway: experimental (PMID:15579666)
Step 1 of 2: Serine acetyltransferase 5, gene SAT5 (At5g56760), UniProt Q42538, EC 2.3.1.30
  L-serine + acetyl-CoA = O-acetyl-L-serine + CoA [RHEA:24560]
  Regulation: Feedback inhibitions by L-Ser and acetyl-CoA.
  Location: Cytoplasm
Step 2 of 2: Bifunctional L-3-cyanoalanine synthase/cysteine synthase D1, gene CYSD1 (At3g04940), UniProt Q9S6Z7, EC 2.5.1.47, 4.4.1.9
  O-acetyl-L-serine + hydrogen sulfide = L-cysteine + acetate [RHEA:14829] PMID:10845460, PMID:10889265
  hydrogen cyanide + L-cysteine = 3-cyano-L-alanine + hydrogen sulfide + H(+) [RHEA:17821] PMID:10845460, PMID:10889265
  Cofactors: pyridoxal 5'-phosphate
  Location: Cytoplasm
Step 2 of 2: Bifunctional L-3-cyanoalanine synthase/cysteine synthase D2, gene CYSD2 (At5g28020), UniProt Q9SXS7, EC 2.5.1.47, 4.4.1.9
  O-acetyl-L-serine + hydrogen sulfide = L-cysteine + acetate [RHEA:14829] PMID:10845460
  hydrogen cyanide + L-cysteine = 3-cyano-L-alanine + hydrogen sulfide + H(+) [RHEA:17821] PMID:10845460
  Cofactors: pyridoxal 5'-phosphate
  Location: Cytoplasm
Step 2 of 2: Bifunctional cystathionine gamma-lyase/cysteine synthase, gene DES1 (At5g28030), UniProt F4K5T2, EC 2.5.1.47, 4.4.1.1
  L,L-cystathionine + H2O = 2-oxobutanoate + L-cysteine + NH4(+) [RHEA:14005] PMID:19955263
  O-acetyl-L-serine + hydrogen sulfide = L-cysteine + acetate [RHEA:14829] PMID:19955263
  Cofactors: pyridoxal 5'-phosphate
  Regulation: Inhibited by aminooxyacetate.
  Location: Cytoplasm
Step 2 of 2: Cysteine synthase 1, gene OASA1 (At4g14880), UniProt P47998, EC 2.5.1.47
  O-acetyl-L-serine + hydrogen sulfide = L-cysteine + acetate [RHEA:14829] PMID:10940562, PMID:15258168
  Cofactors: pyridoxal 5'-phosphate
  Regulation: Interaction with the sulfate transporter SULTR1;2 enhances its catalytic activity.
  Location: Cytoplasm
  Function: Acts as a major cysteine synthase, probably involved in maintaining organic sulfur level.
Step 2 of 2: Cysteine synthase, chloroplastic/chromoplastic, gene OASB (At2g43750), UniProt P47999, EC 2.5.1.47
  O-acetyl-L-serine + hydrogen sulfide = L-cysteine + acetate [RHEA:14829] PMID:10940562, PMID:15258168
  Cofactors: pyridoxal 5'-phosphate
  Location: Plastid, chloroplast stroma. Plastid, chromoplast
Step 2 of 2: Cysteine synthase, mitochondrial, gene OASC (At3g59760), UniProt Q43725, EC 2.5.1.47
  O-acetyl-L-serine + hydrogen sulfide = L-cysteine + acetate [RHEA:14829] PMID:10940562, PMID:15258168
  Cofactors: pyridoxal 5'-phosphate
  Location: Mitochondrion
  Function: Acts as a cysteine synthase. Plays a role in the sulfide detoxification in mitochondria.
